Kinetic measurements of one enzymatic reaction
Sus scrofa: carboxylesterase (EC 3.1.1.1), Q29550. Source: Nucleoside ester prodrug substrate specificity of liver carboxylesterase (PMID 16223870).
  forward direction; tissue liver; pH 7.4, 37 °C; concentration(unknown compound) 0.044 mg/ml, Vmax 5.317e-05 ± 5e-07 mol s^-1 g^-1, concentration(5'-D-Phenylalanyl-gemcitabine) 7.8e-05 to 0.005 M, Km(5'-D-Phenylalanyl-gemcitabine) 0.00022 ± 4e-05 M, kcat/Km(5'-D-Phenylalanyl-gemcitabine) 5027 M^-1 s^-1, kcat 1.095 ± 0.01167 s^-1

Reaction: H2O + 5'-D-Phenylalanyl-gemcitabine <-> D-Phenylalanine + Gemcitabine (SABIO-RK)